DMRTB1 (Homo sapiens): relations recorded in Comparative Toxicogenomics Database
Gene-to-gene relations here were derived automatically, often by joining two papers through a shared chemical. They need not mean that one gene acts on the other.

DMRTB1 has its state changed by CXCL8 [PMID 25435355, 28238931]; HSPA1A [PMID 25435355, 31730894].
DMRTB1 is affected by 4,4'-sulfonyldiphenol [PMID 31601247]; 5-aza-2'-deoxycytidine [PMID 21856257]; S-(1,2-dichlorovinyl)-L-cysteine [PMID 35811015]; aflatoxin B1 [PMID 28458013]; benzo[a]pyrene [PMID 25435355, 27901495]; fulvestrant [PMID 31601247]; lipopolysaccharide [PMID 35811015]; valproic acid [PMID 29154799].